EC 3.1.3.105: N-acetyl-D-muramate 6-phosphate phosphatase

Reaction catalysed:
- N-acetyl-D-muramate 6-phosphate + H2O = N-acetyl-D-muramate + phosphate
Comments:
- The enzyme, characterized from Pseudomonas species, participates in a peptidoglycan salvage pathway.
Class: Hydrolases (EC 3.-.-.-) > Acting on ester bonds (EC 3.1.-.-) > Phosphoric monoester hydrolases (EC 3.1.3.-)
Rhea reactions: N-acetyl-D-muramate 6-phosphate + H2O = N-acetyl-D-muramate + phosphate (RHEA:53728)
Cofactors recorded on its proteins: Mg(2+) (2)
Pathways recorded on its proteins:
- Cell wall biogenesis; peptidoglycan recycling (2)

Swiss-Prot proteins (2 in 2 organisms):
- Pseudomonas aeruginosa (strain ATCC 15692 / DSM 22644 / CIP 104116 / JCM 14847 / LMG 12228 / 1C / PRS 101 / PAO1): mupP (Q9HZ62)
- Pseudomonas putida (strain ATCC 47054 / DSM 6125 / CFBP 8728 / NCIMB 11950 / KT2440): mupP (Q88M11)
